PathWhiz transport with no transporter recorded (Rattus norvegicus)

Betaine: Extracellular Space => Mitochondrion
Choline: Extracellular Space => Mitochondrion
Tetracosanoyl-CoA  : Cytosol => Peroxisome
Hexacosanoyl-CoA : Cytosol => Peroxisome
Phosphatidylcholine: Endoplasmic Reticulum Membrane <=> Mitochondrial Outer Membrane (Diffusion)
an L-1-Phosphatidylethanolamine: Endoplasmic Reticulum Membrane => Mitochondrial Outer Membrane
an L-1-Phosphatidylethanolamine: Mitochondrial Inner Membrane <= Mitochondrial Outer Membrane
PE(16:0/16:0): Endoplasmic Reticulum Membrane => Mitochondrial membrane
PC(16:0/16:0): Endoplasmic Reticulum Membrane <=> Mitochondrial membrane
an L-1-Phosphatidylserine: Endoplasmic Reticulum Membrane => Mitochondrial Inner Membrane
an L-1-Phosphatidylethanolamine: Endoplasmic Reticulum Membrane <=> Mitochondrial Inner Membrane
PS(16:0/16:0): Endoplasmic Reticulum Membrane => Mitochondrial Inner Membrane
PE(16:0/16:0): Endoplasmic Reticulum Membrane <=> Mitochondrial Inner Membrane
1-Acyl-sn-glycerol 3-phosphate : Mitochondrial Outer Membrane => Endoplasmic Reticulum Membrane (Diffusion)
LysoPA(16:0/0:0): Mitochondrial Outer Membrane => Endoplasmic Reticulum Membrane
PE(14:0/14:0): Mitochondrial Inner Membrane => Mitochondrial membrane
PE(14:0/14:0): Endoplasmic Reticulum Membrane => Mitochondrial membrane
PC(14:0/14:0): Endoplasmic Reticulum Membrane <=> Mitochondrial membrane
PE(14:0/14:1(9Z)): Mitochondrial Inner Membrane => Mitochondrial membrane
PE(14:0/14:1(9Z)): Endoplasmic Reticulum Membrane => Mitochondrial membrane
PC(14:0/14:1(9Z)): Endoplasmic Reticulum Membrane <=> Mitochondrial membrane
PE(14:0/15:0): Mitochondrial Inner Membrane => Mitochondrial membrane
PE(14:0/15:0): Endoplasmic Reticulum Membrane => Mitochondrial membrane
PC(14:0/15:0): Endoplasmic Reticulum Membrane <=> Mitochondrial membrane
PE(14:0/16:0): Mitochondrial Inner Membrane => Mitochondrial membrane
PE(14:0/16:0): Endoplasmic Reticulum Membrane => Mitochondrial membrane
PC(14:0/16:0): Endoplasmic Reticulum Membrane <=> Mitochondrial membrane
PE(14:0/16:1(9Z)): Mitochondrial Inner Membrane => Mitochondrial membrane
PE(14:0/16:1(9Z)): Endoplasmic Reticulum Membrane => Mitochondrial membrane
PC(14:0/16:1(9Z)): Endoplasmic Reticulum Membrane <=> Mitochondrial membrane
PE(14:0/18:0): Mitochondrial Inner Membrane => Mitochondrial membrane
PE(14:0/18:0): Endoplasmic Reticulum Membrane => Mitochondrial membrane
PC(14:0/18:0): Endoplasmic Reticulum Membrane <=> Mitochondrial membrane
PE(14:0/18:1(11Z)): Mitochondrial Inner Membrane => Mitochondrial membrane
PE(14:0/18:1(11Z)): Endoplasmic Reticulum Membrane => Mitochondrial membrane
PC(14:0/18:1(11Z)): Endoplasmic Reticulum Membrane <=> Mitochondrial membrane
PE(14:0/18:1(9Z)): Mitochondrial Inner Membrane => Mitochondrial membrane
PE(14:0/18:1(9Z)): Endoplasmic Reticulum Membrane => Mitochondrial membrane
PC(14:0/18:1(9Z)): Endoplasmic Reticulum Membrane <=> Mitochondrial membrane
PE(14:0/18:2(9Z,12Z)): Mitochondrial Inner Membrane => Mitochondrial membrane
PE(14:0/18:2(9Z,12Z)): Endoplasmic Reticulum Membrane => Mitochondrial membrane
PC(14:0/18:2(9Z,12Z)): Endoplasmic Reticulum Membrane <=> Mitochondrial membrane
PE(14:0/18:3(6Z,9Z,12Z)): Mitochondrial Inner Membrane => Mitochondrial membrane
PE(14:0/18:3(6Z,9Z,12Z)): Endoplasmic Reticulum Membrane => Mitochondrial membrane
PC(14:0/18:3(6Z,9Z,12Z)): Endoplasmic Reticulum Membrane <=> Mitochondrial membrane
PE(14:0/18:3(9Z,12Z,15Z)): Mitochondrial Inner Membrane => Mitochondrial membrane
PE(14:0/18:3(9Z,12Z,15Z)): Endoplasmic Reticulum Membrane => Mitochondrial membrane
PC(14:0/18:3(9Z,12Z,15Z)): Endoplasmic Reticulum Membrane <=> Mitochondrial membrane
PE(14:0/18:4(6Z,9Z,12Z,15Z)): Mitochondrial Inner Membrane => Mitochondrial membrane
PE(14:0/18:4(6Z,9Z,12Z,15Z)): Endoplasmic Reticulum Membrane => Mitochondrial membrane
PC(14:0/18:4(6Z,9Z,12Z,15Z)): Endoplasmic Reticulum Membrane <=> Mitochondrial membrane
PE(14:0/20:0): Mitochondrial Inner Membrane => Mitochondrial membrane
PE(14:0/20:0): Endoplasmic Reticulum Membrane => Mitochondrial membrane
PC(14:0/20:0): Endoplasmic Reticulum Membrane <=> Mitochondrial membrane
PE(14:0/20:1(11Z)): Mitochondrial Inner Membrane => Mitochondrial membrane
PE(14:0/20:1(11Z)): Endoplasmic Reticulum Membrane => Mitochondrial membrane
PC(14:0/20:1(11Z)): Endoplasmic Reticulum Membrane <=> Mitochondrial membrane
PE(14:0/20:2(11Z,14Z)): Mitochondrial Inner Membrane => Mitochondrial membrane
PE(14:0/20:2(11Z,14Z)): Endoplasmic Reticulum Membrane => Mitochondrial membrane
PC(14:0/20:2(11Z,14Z)): Endoplasmic Reticulum Membrane <=> Mitochondrial membrane
PE(14:0/20:3(5Z,8Z,11Z)): Mitochondrial Inner Membrane => Mitochondrial membrane
PE(14:0/20:3(5Z,8Z,11Z)): Endoplasmic Reticulum Membrane => Mitochondrial membrane
PC(14:0/20:3(5Z,8Z,11Z)): Endoplasmic Reticulum Membrane <=> Mitochondrial membrane
PE(14:0/20:3(8Z,11Z,14Z)): Mitochondrial Inner Membrane => Mitochondrial membrane
PE(14:0/20:3(8Z,11Z,14Z)): Endoplasmic Reticulum Membrane => Mitochondrial membrane
PC(14:0/20:3(8Z,11Z,14Z)): Endoplasmic Reticulum Membrane <=> Mitochondrial membrane
PE(14:0/20:4(5Z,8Z,11Z,14Z)): Mitochondrial Inner Membrane => Mitochondrial membrane
PE(14:0/20:4(5Z,8Z,11Z,14Z)): Endoplasmic Reticulum Membrane => Mitochondrial membrane
PC(14:0/20:4(5Z,8Z,11Z,14Z)): Endoplasmic Reticulum Membrane <=> Mitochondrial membrane
PE(14:0/20:4(8Z,11Z,14Z,17Z)): Mitochondrial Inner Membrane => Mitochondrial membrane
PE(14:0/20:4(8Z,11Z,14Z,17Z)): Endoplasmic Reticulum Membrane => Mitochondrial membrane
PC(14:0/20:4(8Z,11Z,14Z,17Z)): Endoplasmic Reticulum Membrane <=> Mitochondrial membrane
PE(14:0/20:5(5Z,8Z,11Z,14Z,17Z)): Mitochondrial Inner Membrane => Mitochondrial membrane
PE(14:0/20:5(5Z,8Z,11Z,14Z,17Z)): Endoplasmic Reticulum Membrane => Mitochondrial membrane
PC(14:0/20:5(5Z,8Z,11Z,14Z,17Z)): Endoplasmic Reticulum Membrane <=> Mitochondrial membrane
PE(14:0/22:0): Mitochondrial Inner Membrane => Mitochondrial membrane
PE(14:0/22:0): Endoplasmic Reticulum Membrane => Mitochondrial membrane
PC(14:0/22:0): Endoplasmic Reticulum Membrane <=> Mitochondrial membrane
PE(14:0/22:1(13Z)): Mitochondrial Inner Membrane => Mitochondrial membrane
PE(14:0/22:1(13Z)): Endoplasmic Reticulum Membrane => Mitochondrial membrane
PC(14:0/22:1(13Z)): Endoplasmic Reticulum Membrane <=> Mitochondrial membrane
PE(14:0/22:2(13Z,16Z)): Mitochondrial Inner Membrane => Mitochondrial membrane
PE(14:0/22:2(13Z,16Z)): Endoplasmic Reticulum Membrane => Mitochondrial membrane
PC(14:0/22:2(13Z,16Z)): Endoplasmic Reticulum Membrane <=> Mitochondrial membrane
PE(14:0/22:4(7Z,10Z,13Z,16Z)): Mitochondrial Inner Membrane => Mitochondrial membrane
PE(14:0/22:4(7Z,10Z,13Z,16Z)): Endoplasmic Reticulum Membrane => Mitochondrial membrane
PC(14:0/22:4(7Z,10Z,13Z,16Z)): Endoplasmic Reticulum Membrane <=> Mitochondrial membrane
PE(14:0/22:5(4Z,7Z,10Z,13Z,16Z)): Mitochondrial Inner Membrane => Mitochondrial membrane
PE(14:0/22:5(4Z,7Z,10Z,13Z,16Z)): Endoplasmic Reticulum Membrane => Mitochondrial membrane
PC(14:0/22:5(4Z,7Z,10Z,13Z,16Z)): Endoplasmic Reticulum Membrane <=> Mitochondrial membrane
PE(14:0/22:5(7Z,10Z,13Z,16Z,19Z)): Mitochondrial Inner Membrane => Mitochondrial membrane
PE(14:0/22:5(7Z,10Z,13Z,16Z,19Z)): Endoplasmic Reticulum Membrane => Mitochondrial membrane
PC(14:0/22:5(7Z,10Z,13Z,16Z,19Z)): Endoplasmic Reticulum Membrane <=> Mitochondrial membrane
PE(14:0/22:6(4Z,7Z,10Z,13Z,16Z,19Z)): Mitochondrial Inner Membrane => Mitochondrial membrane
PE(14:0/22:6(4Z,7Z,10Z,13Z,16Z,19Z)): Endoplasmic Reticulum Membrane => Mitochondrial membrane
PC(14:0/22:6(4Z,7Z,10Z,13Z,16Z,19Z)): Endoplasmic Reticulum Membrane <=> Mitochondrial membrane
PE(14:0/24:0): Mitochondrial Inner Membrane => Mitochondrial membrane
PE(14:0/24:0): Endoplasmic Reticulum Membrane => Mitochondrial membrane
PC(14:0/24:0): Endoplasmic Reticulum Membrane <=> Mitochondrial membrane
PE(14:0/24:1(15Z)): Mitochondrial Inner Membrane => Mitochondrial membrane
PE(14:0/24:1(15Z)): Endoplasmic Reticulum Membrane => Mitochondrial membrane
PC(14:0/24:1(15Z)): Endoplasmic Reticulum Membrane <=> Mitochondrial membrane
PE(14:1(9Z)/14:1(9Z)): Mitochondrial Inner Membrane => Mitochondrial membrane
PE(14:1(9Z)/14:1(9Z)): Endoplasmic Reticulum Membrane => Mitochondrial membrane
PC(14:1(9Z)/14:1(9Z)): Endoplasmic Reticulum Membrane <=> Mitochondrial membrane
PE(14:1(9Z)/15:0): Mitochondrial Inner Membrane => Mitochondrial membrane
PE(14:1(9Z)/15:0): Endoplasmic Reticulum Membrane => Mitochondrial membrane
PC(14:1(9Z)/15:0): Endoplasmic Reticulum Membrane <=> Mitochondrial membrane
PE(14:1(9Z)/16:0): Mitochondrial Inner Membrane => Mitochondrial membrane
PE(14:1(9Z)/16:0): Endoplasmic Reticulum Membrane => Mitochondrial membrane
PC(14:1(9Z)/16:0): Endoplasmic Reticulum Membrane <=> Mitochondrial membrane
PE(14:1(9Z)/16:1(9Z)): Mitochondrial Inner Membrane => Mitochondrial membrane